Regulator: COPS5 (COP9 signalosome subunit 5)
Species: Homo sapiens
Database: CollecTRI2
Regulator class: transcription cofactor
Content: signed links from curated resources and from text mining of abstracts (ExTRI2); counts in brackets are statements of an increase or a decrease

Activated targets (61):
- HIF1A (hypoxia inducible factor 1 subunit alpha): ExTRI2 (5 up, 0 down); PMID 33928137, 11707426, 15082527, 12542982, 16594154, 17203996, 26352431
- ID1 (inhibitor of DNA binding 1): ExTRI2; PMID 24604556, 15451666
- JUN (Jun proto-oncogene, AP-1 transcription factor subunit): ExTRI2 (7 up, 0 down); PMID 11818334, 27152307, 10788448, 16247477, 12119282, 10766246
- ANGPTL2 (angiopoietin like 2): ExTRI2 (2 up, 1 down); PMID 35439852, 33508120
- CDK2 (cyclin dependent kinase 2): ExTRI2; PMID 17947669
- SPI1 (Spi-1 proto-oncogene): ExTRI2 (2 up, 0 down); PMID 37526438
- TWIST1 (twist family bHLH transcription factor 1): ExTRI2; PMID 26045788
- LIPE (lipase E, hormone sensitive type): ExTRI2; PMID 37935315
- SKP2 (S-phase kinase associated protein 2): ExTRI2; PMID 23071779, 21499307
- CCNA2 (cyclin A2): ExTRI2; PMID 17947669
- MKI67 (marker of proliferation Ki-67): ExTRI2; PMID 30282449
- NCAPG (non-SMC condensin I complex subunit G): ExTRI2; PMID 29885455
- ZEB1 (zinc finger E-box binding homeobox 1): ExTRI2; PMID 28479251
- ABCG2 (ATP binding cassette subfamily G member 2 (JR blood group)): ExTRI2; PMID 26035694
- KLHL3 (kelch like family member 3): ExTRI2 (3 up, 0 down); PMID 35064051, 30301860, 29897280
- DBT (dihydrolipoamide branched chain transacylase E2): ExTRI2; PMID 36618352
- CD274 (CD274 molecule): ExTRI2 (3 up, 1 down); PMID 35971127, 27866850, 32665011, 33707115
- HTR6 (5-hydroxytryptamine receptor 6): ExTRI2; PMID 20093369
- ABCB1 (ATP binding cassette subfamily B member 1): ExTRI2 (2 up, 0 down); PMID 23911788, 26035694
- MAPK1 (mitogen-activated protein kinase 1): ExTRI2; PMID 16122907
- ICAM1 (intercellular adhesion molecule 1): ExTRI2; PMID 31148579
- EGF (epidermal growth factor): ExTRI2; PMID 34445562
- ABCC2 (ATP binding cassette subfamily C member 2): ExTRI2; PMID 26035694
- ABCA1 (ATP binding cassette subfamily A member 1): ExTRI2; PMID 33615471
- HAND2 (heart and neural crest derivatives expressed 2): ExTRI2 (3 up, 0 down); PMID 15139020
- COL2A1 (collagen type II alpha 1 chain): ExTRI2 (2 up, 0 down); PMID 24604556
- NANOG (Nanog homeobox): ExTRI2 (2 up, 0 down); PMID 23911788, 31964807
- BCL2 (BCL2 apoptosis regulator): ExTRI2; PMID 21499307
- CDK6 (cyclin dependent kinase 6): ExTRI2 (3 up, 0 down); PMID 21499307, 26035694
- PTK2B (protein tyrosine kinase 2 beta): ExTRI2; PMID 26719032
- CDKN2A (cyclin dependent kinase inhibitor 2A): ExTRI2; PMID 18667426
- APP (amyloid beta precursor protein): ExTRI2 (4 up, 0 down); PMID 25713139, 23926111
- RAD51 (RAD51 recombinase): ExTRI2 (4 up, 1 down); PMID 30244171, 22797071, 26396917
- SNAI1 (snail family transcriptional repressor 1): ExTRI2; PMID 29755680
- EPHB2 (EPH receptor B2): ExTRI2; PMID 21403132
- FOXM1 (forkhead box M1): ExTRI2 (3 up, 0 down); PMID 30352219
- KITLG (KIT ligand): ExTRI2; PMID 16401342
- IL2 (interleukin 2): ExTRI2 (2 up, 0 down); PMID 10700231, 14528303
- FCAR (Fc alpha receptor): ExTRI2; PMID 20411563
- NOG (noggin): ExTRI2; PMID 24604556
- MMP9 (matrix metallopeptidase 9): ExTRI2; PMID 26045788
- MMP1 (matrix metallopeptidase 1): ExTRI2 (2 up, 0 down); PMID 15269586
- CCND1 (cyclin D1): ExTRI2; PMID 34244488, 21499307
- EXO1 (exonuclease 1): ExTRI2; PMID 29885455
- PIK3R1 (phosphoinositide-3-kinase regulatory subunit 1): ExTRI2; PMID 26719032
- IFT20 (intraflagellar transport 20): ExTRI2; PMID 31373619
- ATP7A (ATPase copper transporting alpha): ExTRI2; PMID 36618352
- DLD (dihydrolipoamide dehydrogenase): ExTRI2; PMID 36618352
- TRIM24 (tripartite motif containing 24): ExTRI2; PMID 34938610
- MIF (macrophage migration inhibitory factor): ExTRI2; PMID 17310986
- VEGFA (vascular endothelial growth factor A): ExTRI2, TRRUST (4 up, 0 down); PMID 12542982, 23911788, 11707426, 18569458
- AR (androgen receptor): ExTRI2 (2 up, 0 down); PMID 17786542
- TOP2A (DNA topoisomerase II alpha): ExTRI2 (2 up, 0 down); PMID 32977947, 15126503, 21254166
- FANK1 (fibronectin type III and ankyrin repeat domains 1): ExTRI2; PMID 31373619
- STK11 (serine/threonine kinase 11): ExTRI2; PMID 30710502
- MMP2 (matrix metallopeptidase 2): ExTRI2 (2 up, 0 down); PMID 30352219, 26045788
- CD44 (CD44 molecule (IN blood group)): ExTRI2; PMID 26045788
- CENPA (centromere protein A): ExTRI2; PMID 29885455
- RANBP9 (RAN binding protein 9): ExTRI2 (3 up, 0 down); PMID 25713139, 23926111
- EGFR (epidermal growth factor receptor): ExTRI2; PMID 31560888
- CTNNB1 (catenin beta 1): ExTRI2 (8 up, 0 down); PMID 32977947, 28229932, 24882689, 22668871, 18268034, 29189991

Repressed targets (48):
- ACAN (aggrecan): ExTRI2 (1 up, 1 down); PMID 24604556
- AKT1 (AKT serine/threonine kinase 1): ExTRI2 (1 up, 2 down); PMID 28919423, 28659796, 26719032
- BAK1 (BCL2 antagonist/killer 1): ExTRI2; PMID 21499307
- BAX (BCL2 associated X, apoptosis regulator): ExTRI2 (0 up, 2 down); PMID 31345154, 26048783
- BBC3 (BCL2 binding component 3): ExTRI2; PMID 33393086
- BCL6 (BCL6 transcription repressor): ExTRI2 (1 up, 1 down); PMID 22327073
- BRSK2 (BR serine/threonine kinase 2): ExTRI2; PMID 22609399
- CCL2 (C-C motif chemokine ligand 2): ExTRI2 (1 up, 1 down); PMID 35439852
- CDKN1B (cyclin dependent kinase inhibitor 1B): ExTRI2, TRRUST (3 up, 25 down); PMID 16951171, 18285702, 30203426, 12119282, 32456285, 22120635, 24344238, 15930262 and 20 more
- CDKN1C (cyclin dependent kinase inhibitor 1C): ExTRI2; PMID 37748046
- CDKN3 (cyclin dependent kinase inhibitor 3): ExTRI2; PMID 28366190
- COL10A1 (collagen type X alpha 1 chain): ExTRI2; PMID 23203803
- CUL1 (cullin 1): ExTRI2; PMID 15299027, 20974137
- CUL3 (cullin 3): ExTRI2 (1 up, 2 down); PMID 35064051, 30301860, 29897280
- DCTN6 (dynactin subunit 6): ExTRI2 (0 up, 37 down); PMID 16951171, 22350412, 30282449, 11704659, 32456285, 12119282, 19139918, 31345154 and 17 more
- DKK1 (dickkopf Wnt signaling pathway inhibitor 1): ExTRI2 (0 up, 2 down); PMID 28229932
- EDNRA (endothelin receptor type A): ExTRI2 (1 up, 2 down); PMID 20034471
- FN1 (fibronectin 1): ExTRI2 (0 up, 2 down); PMID 35439852
- GDF10 (growth differentiation factor 10): ExTRI2; PMID 23203803
- HAVCR1 (hepatitis A virus cellular receptor 1): ExTRI2; PMID 35532068
- HK2 (hexokinase 2): ExTRI2 (2 up, 1 down); PMID 31991125
- IFI27 (interferon alpha inducible protein 27): ExTRI2; PMID 18534028, 17203996
- IHH (Indian hedgehog signaling molecule): ExTRI2 (2 up, 1 down); PMID 23203803, 24604556
- IL1B (interleukin 1 beta): ExTRI2 (1 up, 1 down); PMID 35439852
- IL6 (interleukin 6): ExTRI2 (1 up, 1 down); PMID 35439852
- ITGB1 (integrin subunit beta 1): ExTRI2 (1 up, 1 down); PMID 26035694, 21499307
- LCN2 (lipocalin 2): ExTRI2; PMID 35532068
- LGALS4 (galectin 4): ExTRI2; PMID 23583719
- MYC (MYC proto-oncogene, bHLH transcription factor): ExTRI2 (2 up, 2 down); PMID 32977947, 18199546, 16401342, 17027978
- NFKBIA (NFKB inhibitor alpha): ExTRI2; PMID 31148579, 18268034
- PPARG (peroxisome proliferator activated receptor gamma): ExTRI2; PMID 33928137
- PPP1R9B (protein phosphatase 1 regulatory subunit 9B): ExTRI2; PMID 25713139
- PTEN (phosphatase and tensin homolog): ExTRI2; PMID 30282449
- RUNX2 (RUNX family transcription factor 2): ExTRI2 (0 up, 3 down); PMID 23203803
- SCARA5 (scavenger receptor class A member 5): ExTRI2 (1 up, 1 down); PMID 29189991
- SFN (stratifin): ExTRI2; PMID 29226323
- SIAH1 (siah E3 ubiquitin protein ligase 1): ExTRI2; PMID 24882689, 27640199
- SLC12A3 (solute carrier family 12 member 3): ExTRI2 (2 up, 1 down); PMID 35064051, 35532068
- SMAD4 (SMAD family member 4): ExTRI2 (0 up, 6 down); PMID 26464677, 30870427, 11818334, 24078030, 17203996
- SMAD7 (SMAD family member 7): ExTRI2; PMID 14993265
- SOD1 (superoxide dismutase 1): ExTRI2; PMID 35439852
- SOX9 (SRY-box transcription factor 9): ExTRI2 (1 up, 1 down); PMID 24604556
- STAT3 (signal transducer and activator of transcription 3): ExTRI2; PMID 23911788
- TGFB1 (transforming growth factor beta 1): ExTRI2 (2 up, 2 down); PMID 35439852, 33157284, 31434609, 26035694
- TNF (tumor necrosis factor): ExTRI2 (1 up, 1 down); PMID 35439852, 31434609
- TP53 (tumor protein p53): ExTRI2 (1 up, 12 down); PMID 17879958, 30870427, 19470245, 31345154, 26048783, 28539160, 20974137, 29552148 and 9 more
- TXN (thioredoxin): ExTRI2 (1 up, 1 down); PMID 28270496, 28659796
- WNK4 (WNK lysine deficient protein kinase 4): ExTRI2 (0 up, 2 down); PMID 35064051, 35532068

Targets with no sign in the literature, given a positive sign by the database's default rules (25):
- CACUL1 (CDK2 associated cullin domain 1): ExTRI2; PMID 17203996
- METTL3 (methyltransferase 3, N6-adenosine-methyltransferase complex catalytic subunit): ExTRI2; PMID 36100071
- MDM2 (MDM2 proto-oncogene): ExTRI2; PMID 17879958
- VIM (vimentin): ExTRI2; PMID 31930655
- ID3 (inhibitor of DNA binding 3): ExTRI2; PMID 15451666
- PTGS2 (prostaglandin-endoperoxide synthase 2): ExTRI2; PMID 21071513
- STK39 (serine/threonine kinase 39): ExTRI2; PMID 35064051
- E2F1 (E2F transcription factor 1): ExTRI2; PMID 35971329
- ITGAV (integrin subunit alpha V): ExTRI2; PMID 27381622
- SNRNP200 (small nuclear ribonucleoprotein U5 subunit 200): ExTRI2; PMID 24643059
- S100A7 (S100 calcium binding protein A7): ExTRI2; PMID 15717926
- ALCAM (activated leukocyte cell adhesion molecule): ExTRI2; PMID 27381622
- BMP1 (bone morphogenetic protein 1): ExTRI2; PMID 31434609
- PRPF8 (pre-mRNA processing factor 8): ExTRI2; PMID 16428608
- FCER1G (Fc epsilon receptor Ig): ExTRI2; PMID 20411563
- DKK4 (dickkopf Wnt signaling pathway inhibitor 4): ExTRI2; PMID 28229932
- COPS8 (COP9 signalosome subunit 8): ExTRI2; PMID 23288897
- MED1 (mediator complex subunit 1): ExTRI2; PMID 33691110
- COPS6 (COP9 signalosome subunit 6): ExTRI2; PMID 35311290
- ZDHHC16 (zDHHC palmitoyltransferase 16): ExTRI2; PMID 17123647
- VHL (von Hippel-Lindau tumor suppressor): ExTRI2; PMID 15082527, 15916908
- WNT6 (Wnt family member 6): ExTRI2; PMID 28229932
- CDH2 (cadherin 2): ExTRI2; PMID 31930655
- PLAU (plasminogen activator, urokinase): ExTRI2; PMID 34244488
- ITGB5 (integrin subunit beta 5): ExTRI2; PMID 27381622
